Enzyme class EC 7.2.4.-: Translocases > Catalysing the translocation of inorganic cations > Linked to decarboxylation

Members:

- EC 7.2.4.1: carboxybiotin decarboxylase. N(6)-carboxybiotinyl-L-lysyl-[protein] + n Na(+)(in) + H(+) = N(6)-biotinyl-L-lysyl-[protein] + n Na(+)(out) + CO2
- EC 7.2.4.2: oxaloacetate decarboxylase (Na(+) extruding). oxaloacetate + 2 Na(+)(in) + H(+) = pyruvate + 2 Na(+)(out) + CO2
- EC 7.2.4.3: (S)-methylmalonyl-CoA decarboxylase (sodium-transporting). (S)-methylmalonyl-CoA + Na(+)(in) + H(+)(out) = propanoyl-CoA + Na(+)(out) + CO2
- EC 7.2.4.4: biotin-dependent malonate decarboxylase. malonate + Na(+)(in) + H(+) = acetate + Na(+)(out) + CO2
- EC 7.2.4.5: glutaconyl-CoA decarboxylase. (2E)-glutaconyl-CoA + Na(+)(in) + H(+) = (2E)-butenoyl-CoA + Na(+)(out) + CO2
